Aspartate-semialdehyde dehydrogenase (asd, PA3117); also called ASA dehydrogenase, ASADH

Organism: Pseudomonas aeruginosa PAO1
General function: Involved in aspartate-semialdehyde dehydrogenase activity
Specific function: L-aspartate 4-semialdehyde + phosphate + NADP(+) = L-4-aspartyl phosphate + NADPH

Metabolites:
Hydrogen ion; Inorganic phosphate; L-Aspartate-semialdehyde; L-Aspartyl-4-phosphate; NADP; NADPH; Phosphate

Gene Ontology:
Component: cell part; cytoplasm; intracellular part
Function: aspartate-semialdehyde dehydrogenase activity; binding; catalytic activity; NAD or NADH binding; NADP or NADPH binding; nucleotide binding; oxidoreductase activity; oxidoreductase activity, acting on the aldehyde or oxo group of donors; oxidoreductase activity, acting on the aldehyde or oxo group of donors, NAD or NADP as acceptor; protein binding; protein dimerization activity
Process: aspartate family amino acid metabolic process; cellular amino acid and derivative metabolic process; cellular amino acid biosynthetic process; cellular amino acid metabolic process; cellular metabolic process; lysine biosynthetic process; lysine biosynthetic process via diaminopimelate; lysine metabolic process; metabolic process; oxidation reduction